A KEGG ortholog group

## Pathways
* Protein processing in endoplasmic reticulum (map04141)
* Apoptosis (map04210)
* Necroptosis (map04217)
* Cellular senescence (map04218)
* Cornified envelope formation (map04382)
* Alzheimer disease (map05010)
* Pathways of neurodegeneration - multiple diseases (map05022)
* Shigellosis (map05131)

## Diseases
* Hereditary spastic paraplegia (H00266)

## Functional classification
* KEGG Orthology (KO) > Brite Hierarchies > Protein families: metabolism > Peptidases and inhibitors
* Enzymes > 3. Hydrolases > 3.4  Acting on peptide bonds (peptidases) > 3.4.22  Cysteine endopeptidases > 3.4.22.52  this ortholog
* Peptidases and inhibitors > Cysteine peptidases > Family C2: calpain family

The ortholog described above: calpain-1
KEGG ortholog K01367
Symbol: CAPN1
EC: 3.4.22.52

## Genes in model organisms
* Homo sapiens (human): CAPN1
* Mus musculus (house mouse): Capn1
* Rattus norvegicus (rat): Capn1
* Danio rerio (zebrafish): capn1a, capn1, si:ch211-202f3.3, capn1b, si:dkeyp-50d11.2

## Cross-references
* GO: 0004198

## References
* Aoki K et al. Complete amino acid sequence of the large subunit of the low-Ca2+-requiring form of human Ca2+-activated neutral protease (muCANP) deduced from its cDNA sequence. FEBS Lett 205:313-7 (1986) PMID:3017764
* Arnandis T et al. Differential functions of calpain 1 during epithelial cell death and adipocyte differentiation in mammary gland involution. Biochem J 459:355-68 (2014) doi:10.1042/BJ20130847
